Trioxacarcin revealing a different starter unit and complex tailoring steps for type II polyketide synthase
Biosynthesis of trioxacarcin revealing a different starter unit and complex tailoring steps for type II polyketide synthase †Electronic supplementary information (ESI) available: The experimental procedures, strains, plasmids and PCR primers, and compound characterization. See DOI: 10.1039/c5sc00116a . Mei Zhang, et al. Chem Sci. 2015 Jun 1;6(6):3440-3447. PMC5659172, Fig. 3

. Biosynthetic gene cluster and proposed biosynthetic pathway of TXN-A and relative metabolites. (A) Localization of the cloned DNA region as represented by three overlapping fosmids and organization of the txn gene cluster. Color coding indicates the genes for the PKS and PKS associated enzymes (pink), tailoring enzymes (red), deoxysugar (blue), regulators and resistant proteins (green), and all others (black). (B) Proposed model for type II PKS and post-PKS modification. (C) Proposed biosynthetic pathway of two deoxysugar moieties. The significant points of the pathway were highlighted by colored circles.

Candidate Homo sapiens genes, from OCR of the figure and alias matching: C2, C3, TXN
